Pathway figure: How MARylation is predicted to be involved in the regulation of colorectal cancer
Paper: Analysis of Mono-ADP-Ribosylation Levels in Human Colorectal Cancer. Chuan-Ling Wang, et al. Cancer Manag Res. 2021;13:2401-2409. PMC7965690, Figure 4
Automatic matches of the figure's words to Homo sapiens gene names (unchecked): CDH1, CTNNB1, GSK3B, APC, AHR, KPNB1, MACROD2

Caption: Schematic diagram of how MARylation is predicted to be involved in the regulation of colorectal cancer. The possible mechanisms of MARylation in colorectal cancer are described with regard to endoplasmic reticulum stress, DNA damage repair, EMT, β-catenin activity and the NF-κB signaling pathway.
